MNXR104255: Salmochelin S4 Fe III reduction Fe III unloading

Reaction: 2 Fe(2+) + 2 Salmochelin-S4 + riboflavin = 2 Salmochelin-S4-Fe-III + 4a,5-dihydroriboflavin
Not balanced or not checked.
Compounds:
- Fe(2+) (MNXM1370983; chebi:29033), Fe, charge 2, SMILES [Fe+2]
- Salmochelin-S4 (MNXM145924; biggM:salchs4)
- riboflavin (MNXM270; chebi:57986), C17H19N4O6, charge -1, SMILES CC1=C(C)C=C2C(=C1)N=C1C(=O)[N-]C(=O)N=C1N2C[C@H](O)[C@H](O)[C@H](O)CO
- Salmochelin-S4-Fe-III (MNXM146231; biggM:salchs4fe)
- 4a,5-dihydroriboflavin (MNXM727501; chebi:8798), C17H22N4O6, charge 0, SMILES CC1=C(C)C=C2C(=C1)NC1C(=O)NC(=O)N=C1N2C[C@H](O)[C@H](O)[C@H](O)CO

The same reaction in each source database:
- BiGG SALCHS4FER3 (Salmochelin S4 Fe III reduction Fe III unloading): 2 Fe2+ mitochondria + 2 H+ + Riboflavin C17H20N4O6 + 2 Salmochelin-S4 = Reduced riboflavin + 2 Salmochelin-S4-Fe-III
